Pathway figure: KEGG “quorum sensing” pathway based on RNA high-throughput sequencing analysis
Paper: Effect of the luxI/R gene on AHL-signaling molecules and QS regulatory mechanism in Hafnia alvei H4. Xue Li, et al. AMB Express. 2019;9:197. PMC6895348, F4

Caption: KEGG “quorum sensing” pathway based on RNA high-throughput sequencing analysis. Proteins appearing in the green boxes are down-regulated at the mRNA level
